Type: protein
Organism: Homo sapiens

Curated causal relations that act on it:
1. NFE2L3 (Nuclear factor erythroid 2-related factor 3) increases the expression of [this protein] by transcriptional regulation.
  Evidence (PMID 22247257): Moreover, we demonstrated that nuclear factor erythroid 2-related factor 3 (Nrf3) regulates [this protein] gene expression through direct binding to the promoter regions of [this protein] gene.

Regulated entity: PLA2G7
Identifier: Q13093
Protein name: Platelet-activating factor acetylhydrolase